Pathway figure: 2HG interference with the mTOR pathway and collagen maturation
Paper: 2-Hydroxyglutarate in Cancer Cells. Petr Ježek. Antioxid Redox Signal.  November 1, 2020;33(13):903-926. PMC7533892, F5
Possible Homo sapiens genes, matched automatically to the figure's text: DEPTOR, KDM4A, MTOR, RICTOR, PLOD1, PLOD3, P4HA1

Caption: 2HG interference with the mTOR pathway and collagen maturation. Since the 2OG-dependent dioxygenase KDM4A stabilizes DEPTOR, the endogenous negative regulator of mTOR, and since the 2HG-mediated inhibition of KDM4A releases DEPTOR by preventing its polyubiquitylation, the activation of both mTORC1 and mTORC2 is prevented. Consequently, the mTOR pathway is blocked. Otherwise, the activation of the mTOR pathway promotes cell proliferation and survival and consequently carcinogenesis. Since r-2HG inhibits KDM4A, DEPTOR is degraded and mTORC1/2 is activated, this inhibition causes an enhancement of carcinogenesis. Alternatively, since r-2HG was found to inhibit the ATP-synthase in Caenorhabditis elegans, supposing that this also proceeds with human ATP-synthase, one can also predict the activation of mTOR by the decreased ATP. This inhibition also contributes to higher mitochondrial superoxide formation. Since other 2OG-dependent enzymes participate in collagen maturation, this is also affected by r-2HG. Thus, procollagen-lysine 2-oxoglutarate 5-dioxygenase PLOD1 and PLOD3 and prolyl 4-hydroxylase P4HA1 and PHA3 stabilize the triple helix of collagen via the respective hydroxylations. Consequently, the inhibitory r-2HG blocks the maturation of collagen and disrupts the stability of the basement membrane, thus promoting tumor growth and metastases invasion. DEPTOR, DEP domain-containing mTOR-interacting protein; mTOR, mammalian target of rapamycin.
